SynGO synapse annotation of Rab17
GO-CAM causal activity model. Organism: Mus musculus.
Rationale: Fig.4: "Rab17 co-localizes with Syntaxin-4 in the dendritic shaft, tip, and spine" Note: Rab17 is in this paper shown to transport Stx4 from the cell soma to the dendrites thereby influencing KAR membrane levels.. Experimental description: - "At 8 DIV, mouse hippocampal neurons were co-transfected w..." - Overexpressed Rab17 is of mouse species (traced back via blast analsysis of primer sequence ATGGCGCAGGCTGCTGG)
Gene products: Rab17

Annotated activities:
1. activity of Rab17 [cell-based assay, confocal microscopy, over expression analysis: PMID 24895134]
   occurs in: postsynapse (part of glutamatergic synapse (part of hippocampal formation)) [PMID 24895134]